Branched-chain amino acid dehydrogenase complex
Mus musculus, MitoCarta3.0 (Rath et al. 2021, PMID:33174596)

Parent terms: is a Amino acid metabolism

Members (6):
- Bckdha (branched chain ketoacid dehydrogenase E1, alpha polypeptide): (inner membrane)
- Bckdhb (branched chain ketoacid dehydrogenase E1, beta polypeptide): (inner membrane)
- Bckdk (branched chain ketoacid dehydrogenase kinase): (matrix)
- Dbt (dihydrolipoamide branched chain transacylase E2): (matrix)
- Dld (dihydrolipoamide dehydrogenase): (matrix)
- Ppm1k (protein phosphatase 1K (PP2C domain containing)): (matrix)
